ORM2
Type: protein
Organism: Homo sapiens
Identifier: P19652
Protein name: Alpha-1-acid glycoprotein 2

Curated causal relations that act on it:
NPR1 (Atrial natriuretic peptide receptor 1) up-regulates the activity of ORM2 by phosphorylation.
  Evidence (PMID 23363605; Homo sapiens): On TORC1 inhibition by rapamycin treatment or nutrient limitation, Npr1 phosphorylates and activates Orm1 and Orm2, which in turn promotes synthesis of complex sphingolipids downstream of SPT. Thus Npr1 directly phosphorylates Orm1 and Orm2 downstream of TORC1.